Candidate Homo sapiens genes, from OCR of the figure and alias matching: STAT2, JAK3, STAT6, TYK2, JAK2, LCN2, STAT4, STAT5B, JAK1, STAT1, STAT5A, STAT3

Caption: A model for the reciprocal misregulation of 24p3 and 24p3R expression by BCR–ABL. (Left) In normal cells in the presence of IL-3, 24p3 is repressed and 24p3R is expressed. (Middle) BCR–ABL activates 24p3 expression by stimulating the JAK/STAT pathway, leading to phosphorylation and activation of Stat5, which binds to the 24p3 promoter and results in transcription activation. Activation of Stat5 through Jak kinase-independent mechanisms (dashed line) may also contribute to induction of 24p3 transcription in 32D/BCR–ABL cells. Concomitantly, BCR–ABL represses 24p3R expression by increasing the levels of Runx1, which recruits the Sin3a–HDAC corepressor complex, resulting in 24p3R transcriptional repression. In the absence of 24p3R, BCR–ABL+ cells are resistant to 24p3-mediated apoptosis. (Right) In the presence of imatinib, which inhibits BCR–ABL kinase activity, Stat5 is inactive and absent from the 24p3 promoter. Inhibition of BCR–ABL also results in decreased Ras/MAPK signalling, which results in a switch from binding of Runx1 to Runx3 to the 24p3R promoter, thereby derepressing 24p3R transcription. In the presence of 24p3R, the pool of pre-existing 24p3 triggers apoptosis in BCR–ABL+ cells.
Paper: Transcription and signalling pathways involved in BCR–ABL-mediated misregulation of 24p3 and 24p3R. Zhi Sheng, et al. EMBO J. 2009 Apr 8;28(7):866-876. PMC2670863, Figure 8
Pathway figure: Reciprocal misregulation of 24p3 and 24p3R expression by BCR–ABL
